ModelSEED biochemistry: compounds

L-isocitrate (cpd22797): formula C6H5O7, charge -3, mass 192.0; SMILES O=C([O-])C[C@@H](C(=O)[O-])[C@H](O)C(=O)[O-]; InChIKey ODBLHEXUDAPZAU-FONMRSAGSA-K; synonyms L-threo-isocitrate; L-threo-isocitric acid; pentaric acid, 3-carboxy-2,3-dideoxy-; MetaCyc CPD-10745
L-erythro-isocitrate (cpd22798): formula C6H5O7, charge -3, mass 192.0; SMILES O=C([O-])C[C@@H](C(=O)[O-])[C@@H](O)C(=O)[O-]; InChIKey ODBLHEXUDAPZAU-VVJJHMBFSA-K; MetaCyc CPD-10747
(R)-(homo)4citrate (cpd22799): formula C10H13O7, charge -3, mass 248.0; SMILES O=C([O-])CCCCCC(O)(CC(=O)[O-])C(=O)[O-]; InChIKey WYDMQWDFTNHRRF-SNVBAGLBSA-K; synonyms tetrahomocitrate; MetaCyc CPD-10749
2-(acetylamino)-1,5-anhydro-2-deoxy-D-arabino-hex-1-enitol (cpd22802): formula C8H13NO5, charge 0, mass 203.0; SMILES CC(=O)NC1=COC(CO)C(O)C1O; InChIKey LKFJQOCOGNNTCY-UHFFFAOYSA-N; synonyms 2-acetamido-1,2-dideoxy-D-arabino-hex-1-enopyranose; 2-acetamido-D-glucal; 2-acetamidoglucal; 3-acetamido-5,6-dihydro-gamma-pyran-4,5-diol-6-methanol; MetaCyc CPD-10762
methanopterin (cpd22803): formula C30H38N6O16P, charge -3, mass 772.0; SMILES Cc1nc2nc(N)[nH]c(=O)c2nc1[C@@H](C)Nc1ccc(C[C@H](O)[C@H](O)[C@H](O)CO[C@H]2O[C@H](COP(=O)([O-])O[C@@H](CCC(=O)[O-])C(=O)[O-])[C@@H](O)[C@H]2O)cc1; InChIKey ZHAHWVAVMXKKOA-NKRFXTRVSA-K; MetaCyc CPD-10763; reaction: L-Glutamate + methanopterin <=> H2O + alpha-glutamyl-methanopterin (rxn59433)
alpha-glutamyl-methanopterin (cpd22804): formula C35H44N7O19P, charge -4, mass 901.0; SMILES Cc1nc2nc(N)[nH]c(=O)c2nc1[C@@H](C)Nc1ccc(C[C@H](O)[C@H](O)[C@H](O)CO[C@H]2O[C@H](COP(=O)([O-])O[C@@H](CCC(=O)[O-])C(=O)N[C@@H](CCC(=O)[O-])C(=O)[O-])[C@@H](O)[C@H]2O)cc1; InChIKey ZZZXRXDSTUEPEK-VBKPQRTLSA-J; synonyms sarcinapterin; MetaCyc CPD-10764; reaction: L-Glutamate + methanopterin <=> H2O + alpha-glutamyl-methanopterin (rxn59433)
(2S,4S)-2-methyl-2,3,3,4-tetrahydroxytetrahydrofuran-borate (cpd22814): formula C5H10BO7, charge -1, mass 193.0; SMILES C[C@]12OC[C@H](O)[C@@]1(O)O[B-](O)(O)O2; InChIKey ACKRRKSNOOISSG-VPENINKCSA-N; synonyms (S)-THMF-borate; AI-2; AI-2 (vibrio); Autoinducer 2; auto inducer 2; autoinducer-2 (vibrio); KEGG C16421; MetaCyc CPD-10777; obsolete
(3R,4S)-4-(1-butylthiomethyl)-1-[(9-deaza-adenin-9-yl)methyl]-3-hydroxypyrrolidine (cpd22816): formula C17H28N5S, charge 1, mass 333.0; SMILES CCCCSC[C@H]1C[NH+](Cc2c[nH]c3c(N)ncnc23)C[C@@H]1C; InChIKey JCJLQKRSCGYNPF-GXTWGEPZSA-O; synonyms 5'-butylthio-DADMe-Immucillin-A; BuT-DADMe-ImmA; MetaCyc CPD-10779
(S)-3-hydroxypentadecan-4-one (cpd22819): formula C15H30O2, charge 0, mass 242.0; SMILES CCCCCCCCCCCC(=O)[C@@H](O)CC; InChIKey BQRGHMCHOJLOLX-AWEZNQCLSA-N; synonyms LAI-1; Legionella autoinducer-1; MetaCyc CPD-10787
4-O-phosphohygromycin (cpd22821): formula C20H39N3O16P, charge 1, mass 607.0; SMILES C[NH2+][C@H]1C[C@@H]([NH3+])[C@H](O)[C@@H](O[C@@H]2O[C@H](CO)[C@H](O)[C@@H]3OC4(O[C@H]23)O[C@H]([C@H]([NH3+])CO)[C@H](O)[C@H](O)[C@H]4O)[C@@H]1OP(=O)([O-])[O-]; InChIKey SYTZKXOAVUXHFS-JEXNNBSLSA-O; MetaCyc CPD-10790; reaction: ATP + Hygromycin B <=> ADP + H+ + 4-O-phosphohygromycin (rxn20817)
N-(3-oxooctanoyl)-L-homoserine (cpd22824): formula C12H20NO5, charge -1, mass 259.0; SMILES CCCCCC(=O)CC(=O)N[C@@H](CCO)C(=O)[O-]; InChIKey VUBQCPVNCMCCJD-JTQLQIEISA-M; MetaCyc CPD-10800; reaction: H2O + OOHL => H+ + N-(3-oxooctanoyl)-L-homoserine (rxn17787)
N-(3-hydroxybutanoyl)-L-homoserine (cpd22825): formula C8H14NO5, charge -1, mass 205.0; SMILES C[C@@H](O)CC(=O)N[C@@H](CCO)C(=O)[O-]; InChIKey MQANMGTXMZAGOA-RITPCOANSA-M; MetaCyc CPD-10801; reaction: H2O + AI-1 (Vibrio harveyi) => H+ + N-(3-hydroxybutanoyl)-L-homoserine (rxn17786)
N-(3-oxododecanoyl)-L-homoserine (cpd22826): formula C16H28NO5, charge -1, mass 315.0; SMILES CCCCCCCCCC(=O)CC(=O)N[C@@H](CCO)C(=O)[O-]; InChIKey WOIAAVJAGKBTTQ-AWEZNQCLSA-M; MetaCyc CPD-10802; reaction: H2O + N-(3-oxo-dodecanoyl)-L-homoserine lactone => H+ + N-(3-oxododecanoyl)-L-homoserine (rxn17788)
N-(3-oxohexanoyl)-L-homoserine (cpd22827): formula C10H16NO5, charge -1, mass 231.0; SMILES CCCC(=O)CC(=O)N[C@@H](CCO)C(=O)[O-]; InChIKey IOLRRXBVOVVELV-QMMMGPOBSA-M; synonyms N-(3-oxohexanoyl)homoserine; MetaCyc CPD-10804; reaction: H2O + N-(3-Oxohexanoyl)homoserine lactone => H+ + N-(3-oxohexanoyl)-L-homoserine (rxn17785)
N-(octanoyl)-L-homoserine (cpd22828): formula C12H22NO4, charge -1, mass 245.0; SMILES CCCCCCCC(=O)N[C@@H](CCO)C(=O)[O-]; InChIKey DFDLFCATYPBJHB-JTQLQIEISA-M; synonyms N-(octanoyl)homoserine; MetaCyc CPD-10805; reaction: H2O + AI-1-2 (Vibrio fischeri) => H+ + N-(octanoyl)-L-homoserine (rxn17790)
O-Methyl phosphate (cpd22833): formula CH3O4P, charge -2, mass 112.0; SMILES COP(=O)([O-])[O-]; InChIKey CAAULPUQFIIOTL-UHFFFAOYSA-L; synonyms methylphosphate; monomethyl phosphate; phosphoric acid, monomethyl ester; MetaCyc CPD-10815
6-O-beta-D-Galactopyranosyl myo-inositol (cpd22834): formula C12H22O11, charge 0, mass 342.0; SMILES OC[C@H]1O[C@@H](O[C@H]2[C@H](O)[C@@H](O)[C@@H](O)[C@@H](O)[C@@H]2O)[C@H](O)[C@@H](O)[C@H]1O; InChIKey VCWMRQDBPZKXKG-OSOMVMCLSA-N; synonyms inositol-beta-galactoside; MetaCyc CPD-10816
2-(2-aminoethyl)-pyridine (cpd22836): formula C7H11N2, charge 1, mass 122.0; SMILES [NH3+]CCc1ccccn1; InChIKey XPQIPUZPSLAZDV-UHFFFAOYSA-O; synonyms 2-(2-aminoethyl)pyridine; 2-(2-pyridyl)ethylamine; 2-pyridin-2-ylethanamine; 2-pyridineethanamine; 2-pyridylethylamine; alpha-pyridylethylamine; demethylbetahistine; MetaCyc CPD-10829
3-methyl-cis-dienelactone (cpd22838): formula C7H5O4, charge -1, mass 154.0; SMILES CC1=CC(=O)O/C1=C/C(=O)[O-]; InChIKey BTBYWUKVNBYVCS-HWKANZROSA-M; synonyms 3-methyl-dienelactone; MetaCyc CPD-10834; reaction: H+ + Cl- + 3-methyl-cis-dienelactone <=> 5-chloro-3-methyl-cis-dienelactone (rxn20847)
2,5-dichlorotoluene (cpd22839): formula C7H6Cl2, charge 0, mass 160.0; SMILES Cc1cc(Cl)ccc1Cl; InChIKey KFAKZJUYBOYVKA-UHFFFAOYSA-N; MetaCyc CPD-10837; reaction: NADH + O2 + H+ + 2,5-dichlorotoluene => NAD + 2,5-dichlorotoluene dihydrodiol (rxn20849)
3,4-dichlorotoluene (cpd22840): formula C7H6Cl2, charge 0, mass 160.0; SMILES Cc1ccc(Cl)c(Cl)c1; InChIKey WYUIWKFIFOJVKW-UHFFFAOYSA-N; MetaCyc CPD-10838; reaction: NADH + O2 + H+ + 3,4-dichlorotoluene => NAD + 3,4-dichloro-6-methyl-cis-1,2-dihydro-1,2-dihydroxycyclohexa-3,5-diene (rxn20850)
5-chloro-2-methyl-maleylacetate (cpd22845): formula C7H5ClO5, charge -2, mass 206.0; SMILES C/C(=C/C(=O)C(Cl)C(=O)[O-])C(=O)[O-]; InChIKey MSSBQQMQTYJNHE-IHWYPQMZSA-L; MetaCyc CPD-10843; reaction: H2O + 5-chloro-2-methyl-dienelactone => H+ + 5-chloro-2-methyl-maleylacetate (rxn20858)
2-chloro-3-methyl-maleylacetate (cpd22846): formula C7H5ClO5, charge -2, mass 206.0; SMILES C/C(C(=O)CC(=O)[O-])=C(\Cl)C(=O)[O-]; InChIKey DIVQZDMOIKAXFC-ZZXKWVIFSA-L; MetaCyc CPD-10846; reaction: H+ + 2-chloro-3-methyl-maleylacetate => H2O + 2-chloro-3-methyl-dienelactone (rxn20860)
2,5-dichloro-benzyl alcohol (cpd22853): formula C7H6Cl2O, charge 0, mass 176.0; SMILES OCc1cc(Cl)ccc1Cl; InChIKey LCEIGNVIDJNUGF-UHFFFAOYSA-N; MetaCyc CPD-10858
2,5-dichloro-benzaldehyde (cpd22854): formula C7H4Cl2O, charge 0, mass 174.0; SMILES O=Cc1cc(Cl)ccc1Cl; InChIKey BUXHYMZMVMNDMG-UHFFFAOYSA-N; MetaCyc CPD-10859
2,5-dichlorobenzoate (cpd22855): formula C7H3Cl2O2, charge -1, mass 190.0; SMILES O=C([O-])c1cc(Cl)ccc1Cl; InChIKey QVTQYSFCFOGITD-UHFFFAOYSA-M; synonyms 2,5-dichlorobenzoic acid; MetaCyc CPD-10860
2,5-dichloro-4-methyl-muconolactone (cpd22856): formula C7H5Cl2O4, charge -1, mass 224.0; SMILES CC1(C(Cl)C(=O)[O-])C=C(Cl)C(=O)O1; InChIKey OWFNQSUVNYAOKE-UHFFFAOYSA-M; MetaCyc CPD-10861; reaction: 2,5-dichloro-4-methyl-muconolactone => H+ + 2,5-dichloro-3-methyl-muconate (rxn20861)
3-chloro-4-hydroxyphenylacetate (cpd22857): formula C8H6ClO3, charge -1, mass 186.0; SMILES O=C([O-])Cc1ccc(O)c(Cl)c1; InChIKey IYTUKSIOQKTZEG-UHFFFAOYSA-M; synonyms 3-chloro-4-hydroxyphenylacetic acid; MetaCyc CPD-10862; reaction: 3-chloro-4-hydroxyphenylacetate + Donor-H2 <=> H+ + Cl- + 4-Hydroxyphenylacetate + Acceptor (rxn20863)
2,3-DCP (cpd22858): formula C6H4Cl2O, charge 0, mass 162.0; SMILES Oc1cccc(Cl)c1Cl; InChIKey UMPSXRYVXUPCOS-UHFFFAOYSA-N; synonyms 2,3-dichlorophenol; MetaCyc CPD-10864; reaction: 2,3-DCP + Donor-H2 <=> H+ + Cl- + 3-Chlorophenol + Acceptor (rxn20866)
2-bromo-4-chlorophenol (cpd22859): formula C6H4BrClO, charge 0, mass 207.0; SMILES Oc1ccc(Cl)cc1Br; InChIKey ZIYRDJLAJYTELF-UHFFFAOYSA-N; MetaCyc CPD-10867
3-chloro-5-fluorocatechol (cpd22860): formula C6H4ClFO2, charge 0, mass 162.0; SMILES Oc1cc(F)cc(Cl)c1O; InChIKey IQLRXFKHHUGYDC-UHFFFAOYSA-N; MetaCyc CPD-10876; reaction: O2 + 3-chloro-5-fluorocatechol => 2 H+ + 2-chloro-4-fluoromuconate (rxn20868)
3-chloro-6-fluorocatechol (cpd22861): formula C6H4ClFO2, charge 0, mass 162.0; SMILES Oc1c(F)ccc(Cl)c1O; InChIKey QDLYKRRDQRMUKX-UHFFFAOYSA-N; MetaCyc CPD-10877; reaction: O2 + 3-chloro-6-fluorocatechol => 2 H+ + 4-chloro-2-fluoromuconate (rxn20869)
5-chloro-3-fluorocatechol (cpd22862): formula C6H4ClFO2, charge 0, mass 162.0; SMILES Oc1cc(Cl)cc(F)c1O; InChIKey VOKZKKQJYZTNAN-UHFFFAOYSA-N; MetaCyc CPD-10878; reaction: O2 + 5-chloro-3-fluorocatechol => 2 H+ + 4-chloro-2-fluoromuconate (rxn20870)
2-chloro-5-fluoromuconate (cpd22864): formula C6H2ClFO4, charge -2, mass 194.0; SMILES O=C([O-])/C(F)=C\C=C(\Cl)C(=O)[O-]; InChIKey AUZQKGNNVCTGOX-ZPUQHVIOSA-L; MetaCyc CPD-10881
2-chloro-4-fluoromuconolactone (cpd22866): formula C6H3ClFO4, charge -1, mass 194.0; SMILES O=C([O-])C[C@@]1(F)C=C(Cl)C(=O)O1; InChIKey BBAKTVCTZKYZGA-ZCFIWIBFSA-M; MetaCyc CPD-10884; reaction: H+ + 2-chloro-4-fluoromuconate => 2-chloro-4-fluoromuconolactone (rxn20871)
3,4-dimethylphenol (cpd22867): formula C8H10O, charge 0, mass 122.0; SMILES Cc1ccc(O)cc1C; InChIKey YCOXTKKNXUZSKD-UHFFFAOYSA-N; MetaCyc CPD-10888
DDMP (cpd22868): formula C11H11Cl2N4, charge 1, mass 268.0; SMILES Cc1[nH+]c(N)nc(N)c1-c1ccc(Cl)c(Cl)c1; InChIKey VQJHOPSWBGJHQS-UHFFFAOYSA-O; synonyms methodichlorophen; metoprine; MetaCyc CPD-10891
(R,S)-alpha-(fluoromethyl)histidine (cpd22871): formula C7H11FN3O2, charge 1, mass 187.0; SMILES [NH3+]C(CF)(Cc1c[nH]c[nH+]1)C(=O)[O-]; InChIKey AJFGLTPLWPTALJ-SSDOTTSWSA-O; synonyms alpha-amino-alpha-(fluoromethyl)imidazole-4-propionic acid; alpha-fluoromethylhistidine; alpha-monofluoromethyl histidine; alpha-monofluoromethylhistidine; histidine, alpha-(fluoromethyl)-; MetaCyc CPD-10901
alpha-methylhistidine (cpd22872): formula C7H11N3O2, charge 0, mass 169.0; SMILES CC([NH3+])(Cc1c[nH]cn1)C(=O)[O-]; InChIKey HRRYYCWYCMJNGA-UHFFFAOYSA-N; synonyms histidine, alpha-methyl-; MetaCyc CPD-10906
histidine methyl ester (cpd22873): formula C7H12N3O2, charge 1, mass 169.0; SMILES COC(=O)[C@@H]([NH3+])Cc1c[nH]cn1; InChIKey BXRMEWOQUXOLDH-LURJTMIESA-O; synonyms methyl L-histidinate; MetaCyc CPD-10907
5-methyl deoxycytidine-5'-triphosphate (cpd22874): formula C10H14N3O13P3, charge -4, mass 481.0; SMILES Cc1cn([C@H]2C[C@H](O)[C@@H](COP(=O)([O-])OP(=O)([O-])OP(=O)([O-])[O-])O2)c(=O)nc1N; InChIKey NGYHUCPPLJOZIX-XLPZGREQSA-J; synonyms 5-methyl-2'-deoxycytidine-5'-triphosphate; 5-methyl-dCTP; 5-methyldeoxycytidine triphosphate; [[[5-[(4-amino-5-methyl-2-oxo-1H-pyrimidin-1-yl)]-3-hydroxy-tetrahydrofuran-2-yl]methoxy-hydroxy-phosphinoyl]oxy-hydroxy-phosphinoyl]oxyphosphonic acid; cytidine 5'-(tetrahydrogen triphosphate), 2'-deoxy-5-methyl-; MetaCyc CPD-1094
isorhamnetin 3, 4'-bisulphate (cpd22876): formula C16H9O13S2, charge -3, mass 476.0; SMILES COc1cc(-c2oc3cc([O-])cc(O)c3c(=O)c2OS(=O)(=O)[O-])ccc1OS(=O)(=O)[O-]; InChIKey XHPUGIGTDBEOQX-UHFFFAOYSA-K; synonyms isorhamnetin 3, 4'-bisulfate; MetaCyc CPD-11018; reaction: 3-phosphoadenylylsulfate + 3' methylquercetin 3-sulphate <=> Adenosine 3-5-bisphosphate + H+ + isorhamnetin 3, 4'-bisulphate (rxn20886)
1-Methyl-1H-imidazole (cpd22879): formula C4H7N2, charge 1, mass 82.0; SMILES Cn1cc[nH+]c1; InChIKey MCTWTZJPVLRJOU-UHFFFAOYSA-O; synonyms 1-methylimidazole; 1H-Imidazole, 1-methyl-; N-Methylimidazole; MetaCyc CPD-11021